Htr2a: innate immunity interactions
Curated in InnateDB. Organism: Mus musculus.

Complex of 45 interactors (physical association; Oasl1 dna, Irf7 dna, Fgl2 dna, Ccl5 dna, Edil3 dna, Hist1h2bb dna, Il10 dna, Rsad2 dna, Ccrn4l dna, Mx1 dna, Cd72 dna, Ifih1 dna, Cmpk2 dna, Zfp583 dna, Cbr2 dna, Oas3 dna, Mx2 dna, Gpr85 dna, Ifi27l2a dna, Bank1 dna, Olfr1230 dna, Oasl2 dna, Il27 dna, Stard6 dna, Ddx60 dna, Ddhd1 dna, Nusap1 dna, Nt5c3 dna, Rtp4 dna, Mrto4 dna, Cenpw dna, Htr2a dna, Siglec1 dna, Fbxo39 dna, Rad51 dna, Usp18 dna, Cdkn2c dna, Rdh14 dna, Plk1 dna, Ddx58 dna, Gm5129 dna, Dhx58 dna). chromatin immunoprecipitation assay, macrophage, bone marrow, PMID 22982991